(5Z,8Z,11Z,14Z,17Z)-Icosapentaenoyl-CoA
KEGG compound C16165
Also called: (5Z,8Z,11Z,14Z,17Z)-Icosa-5,8,11,14,17-pentaenoyl-CoA

## Properties
Formula: C41H64N7O17P3S
Exact mass: 1051.3292
Mol weight: 1051.97

## Reactions
(5Z,8Z,11Z,14Z,17Z)-Icosapentaenoyl-CoA + H2O <=> CoA + (5Z,8Z,11Z,14Z,17Z)-Icosapentaenoic acid (R08179, EC 3.1.2.2)
(8Z,11Z,14Z,17Z)-Icosatetraenoyl-CoA + 2 Ferrocytochrome b5 + Oxygen + 2 H+ <=> (5Z,8Z,11Z,14Z,17Z)-Icosapentaenoyl-CoA + 2 Ferricytochrome b5 + 2 H2O (R11060, EC 1.14.19.44)

## Pathways
Biosynthesis of unsaturated fatty acids (map01040)
Fatty acid metabolism (map01212)

## Classification
Lipids > FA  Fatty acyls > FA07 Fatty esters > FA0705 Fatty acyl CoAs

## Cross-references
PubChem: 47205475
ChEBI: 63539
LIPIDMAPS: LMFA07050122
J-GLOBAL: J2.798.477K
